bacillopeptidase F
KEGG ortholog K13276
Symbol: bpr
EC: 3.4.21.-

Functional classification
  KEGG Orthology (KO) > Brite Hierarchies > Protein families: metabolism > Peptidases and inhibitors
  KEGG Orthology (KO) > Brite Hierarchies > Protein families: genetic information processing > Chaperones and folding catalysts
  Peptidases and inhibitors > Serine peptidases > Family S8: subtilisin family
  Chaperones and folding catalysts > Intramolecular chaperones > Subtilisin family

Genes in model organisms
  Bacillus subtilis subsp. subtilis 168: bpr

Cross-references
  COG: COG1404 COG4412

References
  Kato T et al. Purification of a new extracellular 90-kDa serine proteinase with isoelectric point of 3.9 from Bacillus subtilis (natto) and elucidation of its distinct mode of action. Biosci Biotechnol Biochem 56:1166-8 (1992) PMID:1368833
